Pathway: malonyl-CoA biosynthesis
Organism: Burkholderia thailandensis (strain ATCC 700388 / DSM 13276 / CCUG 48851 / CIP 106301 / E264)

Class: Lipid metabolism

Sub-pathway: malonyl-CoA from acetyl-CoA
Step 1 of 1: Acetyl-coenzyme A carboxylase carboxyl transferase subunit alpha 1, gene accA-1 (BTH_I1943), UniProt Q2SX76, EC 2.1.3.15
  N(6)-carboxybiotinyl-L-lysyl-[protein] + acetyl-CoA = N(6)-biotinyl-L-lysyl-[protein] + malonyl-CoA [RHEA:54728]
  Location: Cytoplasm
  Function: Component of the acetyl coenzyme A carboxylase (ACC) complex. First, biotin carboxylase catalyzes the carboxylation of biotin on its carrier protein (BCCP) and then the CO(2) group is transferred by the carboxyltransferase to acetyl-CoA to form malonyl-CoA.
  Function: Does not confer resistance to the endogenous polyketide antibiotic thailandamide, does not confer resistance to thailandamide when expressed in S.typhimurium.
  Evidence for the pathway: by sequence model
Step 1 of 1: Acetyl-coenzyme A carboxylase carboxyl transferase subunit alpha 2, gene accA-2 (BTH_II1679), UniProt Q2T4M6, EC 2.1.3.15
  N(6)-carboxybiotinyl-L-lysyl-[protein] + acetyl-CoA = N(6)-biotinyl-L-lysyl-[protein] + malonyl-CoA [RHEA:54728]
  Location: Cytoplasm
  Function: Component of the acetyl coenzyme A carboxylase (ACC) complex. First, biotin carboxylase catalyzes the carboxylation of biotin on its carrier protein (BCCP) and then the CO(2) group is transferred by the carboxyltransferase to acetyl-CoA to form malonyl-CoA.
  Function: Confers resistance to the endogenous polyketide antibiotic thailandamide. Can replace the endogenous gene in S.typhimurium, conferring slow growth and resistance to thailandamide (PubMed:29914944). Can also replace the endogenous gene in E.coli, conferring resistance to thailandamide (PubMed:29975047).
  Evidence for the pathway: by sequence model
